# Deleted entry
EC 3.2.1.34
Class: Hydrolases > Glycosylases > Glycosidases, i.e. enzymes that hydrolyse O- and S-glycosyl compounds

Comment:
- Deleted entry: chondroitinase. Now included with EC 3.2.1.35 hyalurononglucosaminidase

History:
- EC 3.2.1.34 created 1965, deleted 1972
